Reaction: H+ + H2O2 + 3-Pyridinealdehyde-NADH <-> 2 H2O + 3-Pyridinealdehyde-NAD+ (SABIO-RK)

Enterococcus faecalis: NADH peroxidase (EC 1.11.1.1), npr (P37062). Source: Kinetic mechanism and nucleotide specificity of NADH peroxidase (PMID 3124762).
  H+ + 3-Pyridinealdehyde-NADH + H2O2 => H2O + 3-Pyridinealdehyde-NAD+; rate law Michaelis-Menten; pH 7.5, 25 °C; concentration(H2O2) 0.001 M, Km(3-Pyridinealdehyde-NADH) 3e-06 M, Vmax 1.167e-06 mol s^-1 g^-1